chlorobenzene
Rattus norvegicus, Comparative Toxicogenomics Database, MeSH C031294

Chlorobenzene results in increased activity of protein:
- Alas1, Hmox1 (PMID 6895089)

Interactions in context:
- [Phenobarbital results in increased expression of CYP2B1 protein] which results in increased metabolism of chlorobenzene (PMID 9010585)
- [Benzene results in increased activity of CYP2E1 protein] which results in increased metabolism of chlorobenzene (PMID 9817075)
- [Benzene results in increased expression of CYP2E1 protein] which results in increased metabolism of chlorobenzene (PMID 9010585)
- CYP2E1 protein results in increased oxidation of chlorobenzene (PMID 9817075)
- dihydroxyethyldithiocarbamate inhibits the reaction [[Benzene results in increased activity of CYP2E1 protein] which results in increased metabolism of chlorobenzene] (PMID 9817075)
